Relations of Homo sapiens COMMD10 in Comparative Toxicogenomics Database, through Pathway Commons
Pathway Commons computed the links between genes from records about chemicals. Many just mean that two genes share a chemical or a treatment in the cited papers.

COMMD10 has its expression controlled by INS [PMID 28628672].
COMMD10 has its state changed by AQP7 [PMID 11972053, 32406909]; AQP9 [PMID 11972053, 19341753, 32406909]; AS3MT [PMID 28537708, 32406909]; CTSL [PMID 23968587, 32406909]; GSTO1 [PMID 16930657, 32406909]; PNP [PMID 12928150, 19248796, 32406909]; SLCO1B1 [PMID 16479312, 32406909].
COMMD10 is affected by 2,3,7,8-tetrachlorodibenzodioxine [PMID 17101203]; 3-isobutyl-1-methyl-7H-xanthine [PMID 28628672]; 5-aza-2'-deoxycytidine [PMID 21095227]; O-methyleugenol [PMID 32234424]; Resveratrol [PMID 23557933]; aflatoxin B1 [PMID 20106945]; aflatoxin M1 [PMID 30928695]; all-trans-retinoic acid [PMID 21934132]; aristolochic acid A [PMID 33212167]; arsenite(3-) [PMID 32406909]; benzo[a]pyrene [PMID 19770486, 20064835, 21632981, 21715664, 26238291, 27901495 and 1 more]; benzo[a]pyrene diol epoxide I [PMID 26238291]; bis(2-chloroethyl) sulfide [PMID 25102026]; bisphenol A [PMID 28628672]; carcinogenic agent [PMID 22269147]; cisplatin [PMID 27392435, 27594783]; copper(II) chloride [PMID 17211630]; copper(II) sulfate [PMID 19549813]; cyclosporin A [PMID 25562108]; dexamethasone [PMID 28628672]; dicrotophos [PMID 28302478]; ethyl methanesulfonate [PMID 23649840]; formaldehyde [PMID 27905399]; indometacin [PMID 28628672]; methyl methanesulfonate [PMID 23649840].
COMMD10 is affected by mutagen [PMID 22269147]; ochratoxin A [PMID 19287073]; quercetin [PMID 21632981]; valproic acid [PMID 23179753, 27188386]; zinc sulfate [PMID 16330358].
COMMD10 is in a complex with G3BP1.